CUL4B: innate immunity interactions
Curated in InnateDB. Organism: Homo sapiens.

CAND1 physically associates with CUL4B (physical association). anti tag coimmunoprecipitation, epithelial cell, embryonic kidney cell line, PMID 21145461
COPS5 physically associates with CUL4B (physical association). anti tag coimmunoprecipitation, epithelial cell, embryonic kidney cell line, PMID 21145461
COPS6 physically associates with CUL4B (physical association). anti tag coimmunoprecipitation, epithelial cell, embryonic kidney cell line, PMID 21145461
CUL4B physically associates with COPS5 (physical association). anti tag coimmunoprecipitation, epithelial cell, embryonic kidney cell line, PMID 21145461
DCUN1D1 physically associates with CUL4B (physical association). anti tag coimmunoprecipitation, epithelial cell, embryonic kidney cell line, PMID 21145461
GRK5 physically associates with CUL4B (physical association). pull down, epithelial cell, breast adenocarcinoma cell line, PMID 22952844
GRK5 physically associates with DDB1-DDB2-CUL4 complex (physical association). anti tag coimmunoprecipitation, epithelial cell, breast adenocarcinoma cell line, PMID 22952844
GRK5 physically associates with DDB1-DDB2-CUL4-RBX1 complex (physical association). anti tag coimmunoprecipitation, epithelial cell, embryonic kidney cell line, PMID 22952844
NEDD8 physically associates with CUL4B (physical association). anti tag coimmunoprecipitation, epithelial cell, embryonic kidney cell line, PMID 21145461